VKORC1 (Homo sapiens): relations recorded in Comparative Toxicogenomics Database
This database curates links between chemicals and genes. Its gene-to-gene pairs are inferred by rule, often only because both genes are linked to the same chemical, so the cited papers may not show a direct effect.

VKORC1 catalyses a step that follows the step catalysed by CYP2C9 [PMID 25986145].
VKORC1 catalyses a step that precedes the step catalysed by CYP2C9 [PMID 19408964, 20429590, 25986145, 27539372]; UGT1A1 [PMID 19408964, 25986145]; UGT1A10 [PMID 19408964, 25986145].
VKORC1 changes the state of ALB [PMID 10506189, 19596536, 20934417, 20956006, 25499135, 25986145]; F9 [PMID 29581108]; NR1I2 [PMID 20735727, 25986145]; ORM1 [PMID 8946472, 25986145]; UGT1A1 [PMID 25393417, 25986145]; UGT1A3 [PMID 25393417, 25986145]; UGT1A7 [PMID 25393417, 25986145]; UGT1A9 [PMID 25393417, 25986145]; UGT2B17 [PMID 25393417, 25986145]; UGT2B7 [PMID 25393417, 25986145]; VKORC1L1 [PMID 25986145, 29581108].
VKORC1 controls consumption of phylloquinone [PMID 29581108]; vitamin K epoxide [PMID 23928358, 29581108]; warfarin [PMID 20073138, 25986145].
VKORC1 controls production of 7-Hydroxywarfarin [PMID 25986145]; warfarin [PMID 25986145].
VKORC1 has its expression controlled by INS [PMID 28628672]; NOG [PMID 27188386].
VKORC1 has its state changed by CYP2C9 [PMID 25986145, 29581108].
VKORC1 is affected by 3-isobutyl-1-methyl-7H-xanthine [PMID 28628672]; 4,4'-sulfonyldiphenol [PMID 34186270]; 4-hydroxycoumarin [PMID 29581108]; Bisphenol B [PMID 34186270]; Brodifacoum [PMID 29581108]; Bromadiolone [PMID 29581108]; Coumachlor [PMID 29581108]; Coumatetralyl [PMID 29581108]; Enterolactone [PMID 19167446]; Resveratrol [PMID 19167446]; Selenium [PMID 19244175]; Vitamin E [PMID 19244175]; acenocoumarol [PMID 29581108]; benzo[a]pyrene [PMID 20106945, 27195522, 27901495, 32234424]; bisphenol A [PMID 28628672, 30903817]; bisphenol F [PMID 28628672]; chloropicrin [PMID 26352163]; copper(II) sulfate [PMID 19549813]; coumarins [PMID 18278162]; coumestrol [PMID 19167446]; cyclosporin A [PMID 20106945]; dexamethasone [PMID 28628672]; dicoumarol [PMID 29581108]; disodium selenite [PMID 18175754]; dorsomorphin [PMID 27188386].
VKORC1 is affected by doxorubicin [PMID 29803840]; fluindione [PMID 29581108]; indometacin [PMID 28628672]; ivermectin [PMID 32959892]; phenindione [PMID 29581108]; phenprocoumon [PMID 29581108]; pyrimidifen [PMID 33512557]; rotenone [PMID 33512557]; valproic acid [PMID 21427059, 23179753, 25979313, 26272509, 27188386]; warfarin [PMID 14765194, 14765195, 17941040, 18240904, 18805772, 19300499 and 3 more].